Pathway: tRNA-queuosine biosynthesis
Organism: Pseudomonas syringae pv. tomato (strain ATCC BAA-871 / DC3000)

Class: tRNA modification

Member: S-adenosylmethionine:tRNA ribosyltransferase-isomerase, gene queA (PSPTO_1412), UniProt Q9L6W9, EC 2.4.99.17
  7-aminomethyl-7-carbaguanosine(34) in tRNA + S-adenosyl-L-methionine = epoxyqueuosine(34) in tRNA + adenine + L-methionine + 2 H(+) [RHEA:32155]
  Location: Cytoplasm
  Evidence for the pathway: by sequence model
Member: NADPH-dependent 7-cyano-7-deazaguanine reductase, gene queF (PSPTO_2112), UniProt Q884I1, EC 1.7.1.13
  7-aminomethyl-7-carbaguanine + 2 NADP(+) = 7-cyano-7-carbaguanine + 2 NADPH + 3 H(+) [RHEA:13409]
  Location: Cytoplasm
  Function: Catalyzes the NADPH-dependent reduction of 7-cyano-7-deazaguanine (preQ0) to 7-aminomethyl-7-deazaguanine (preQ1).
  Evidence for the pathway: by sequence model
Member: Queuine tRNA-ribosyltransferase, gene tgt (PSPTO_1413), UniProt Q887B0, EC 2.4.2.29
  7-aminomethyl-7-carbaguanine + guanosine(34) in tRNA = 7-aminomethyl-7-carbaguanosine(34) in tRNA + guanine [RHEA:24104]
  Cofactors: Zn(2+)
  Function: Catalyzes the base-exchange of a guanine (G) residue with the queuine precursor 7-aminomethyl-7-deazaguanine (PreQ1) at position 34 (anticodon wobble position) in tRNAs with GU(N) anticodons (tRNA-Asp, -Asn, -His and -Tyr). Catalysis occurs through a double-displacement mechanism. The nucleophile active site attacks the C1' of nucleotide 34 to detach the guanine base from the RNA, forming a covalent enzyme-RNA intermediate. The proton acceptor active site deprotonates the incoming PreQ1, allowing a nucleophilic attack on the C1' of the ribose to form the product. After dissociation, two additional enzymatic reactions on the tRNA convert PreQ1 to queuine (Q), resulting in the hypermodified nucleoside queuosine (7-(((4,5-cis-dihydroxy-2-cyclopenten-1-yl)amino)methyl)-7-deazaguanosine).
  Evidence for the pathway: by sequence model
